Ortholog: Ras homolog enriched in brain like 1
KEGG ortholog K07849
Symbol: RHEBL1

[Functional classification]
* KEGG Orthology (KO) > Brite Hierarchies > Protein families: signaling and cellular processes > GTP-binding proteins
* GTP-binding proteins > Small (monomeric) G-proteins > Ras Family > Rheb

[Genes in model organisms]
* Homo sapiens (human): RHEBL1
* Mus musculus (house mouse): Rhebl1
* Rattus norvegicus (rat): Rhebl1

[References]
* Yuan J et al. Identification and characterization of RHEBL1, a novel member of Ras family, which activates transcriptional activities of NF-kappa B. Mol Biol Rep 32:205-14 (2005) PMID:16328882
